MNXR175221: heparin-sulfate eliminase

Reaction: sulfate (MNXM58) + Unstaurated-Sugars (MNXM722396) = HEPARIN (MNXM727243)
Not balanced or not checked.
Compounds:
- sulfate (MNXM58; chebi:16189), O4S, charge -2, SMILES O=S(=O)([O-])[O-]
- Unstaurated-Sugars (MNXM722396; seedM:cpd28306)
- HEPARIN (MNXM727243; seedM:cpd27209), C24H30N2O39S6*2, charge -8, SMILES [*]O[C@H]1O[C@H](COS(=O)(=O)[O-])[C@@H](O[C@@H]2O[C@H](C(=O)[O-])[C@@H](O[C@H]3O[C@H](COS(=O)(=O)[O-])[C@@H](O[C@@H]4O[C@@H](C(=O)[O-])[C@@H](O[*])[C@H](O)[C@H]4OS(=O)(=O)[O-])[C@H](O)[C@H]3NS(=O)(=O)[O-])[C@H](O)[C@H]2OS(=O)(=O)[O-])[C@H](O)[C@H]1NS(=O)(=O)[O-]
EC numbers: 4.2.2.8 (heparin-sulfate lyase)

The same reaction in each source database:
- ModelSEED rxn18955 (heparin-sulfate eliminase; 4.2.2.8-RXN.c; heparin-sulfate lyase; heparitin-sulfate lyase; heparitinase I; heparitinase II): HEPARIN = Sulfate + Unstaurated-Sugars
